Phosphatidylinositol 3,4,5-trisphosphate-dependent Rac exchanger 2 protein (gene PREX2, UniProt Q70Z35, HMDBP08343, locus 8q13.2); also called DEP domain-containing protein 2, P-Rex2, PtdIns(3,4,5)-dependent Rac exchanger 2

Organism: Homo sapiens
General function: Involved in intracellular signaling pathway
Specific function: Functions as a RAC1 guanine nucleotide exchange factor (GEF), activating Rac proteins by exchanging bound GDP for free GTP. Its activity is synergistically activated by phosphatidylinositol-3,4,5-triphosphate and the beta gamma subunits of heterotrimeric G protein. Mediates the activation of RAC1 in a PI3K-dependent manner. May be an important mediator of Rac signaling, acting directly downstream of both G protein- coupled receptors and phosphoinositide 3-kinase
Domains: PDZ (PF00595), DEP (PF00610), RhoGEF (PF00621)

Associated metabolites
Guanosine triphosphate; Guanosine diphosphate; Guanosine monophosphate; Phosphatidylinositol 3,4,5-trisphosphate

Gene Ontology
Component: cell part; intracellular
Function: binding; rho guanyl-nucleotide exchange factor activity; ras guanyl-nucleotide exchange factor activity; small gtpase regulator activity; guanyl-nucleotide exchange factor activity; nucleoside-triphosphatase regulator activity; protein binding; enzyme regulator activity; gtpase regulator activity
Process: regulation of cellular process; biological regulation; regulation of biological process; regulation of signal transduction; intracellular signaling pathway; regulation of rho protein signal transduction; regulation of ras protein signal transduction; signaling; signaling pathway; regulation of cell communication; regulation of small gtpase mediated signal transduction

References
PMID 14702039, PMID 16959974, PMID 16421571, PMID 15304343, PMID 15304342, PMID 15897194